Type: protein
Organism: Homo sapiens

Targets:
1. [this protein] stabilizes AMOT by phosphorylation at Ser175. PMID 24101513
2. [this protein] up-regulates the activity of CDC26 by phosphorylation at Thr7. PMID 25723520
3. [this protein] up-regulates SNAI1 by phosphorylation at Thr203. PMID 21952048
4. [this protein] stabilizes SNAI1 by phosphorylation. PMID 24157836
5. [this protein] up-regulates YWHAG by phosphorylation at Ser59. PMID 21118956, PMID 25086053
6. [this protein] down-regulates the activity of ABL1 by phosphorylation at Thr178. PMID 23852372
7. [this protein] down-regulates the activity of AMOTL2 by phosphorylation at Ser159. PMID 24225952
8. [this protein] down-regulates the quantity of CDKN1A by phosphorylation at Ser146. PMID 23886938
9. [this protein] down-regulates the activity of MTF1 by phosphorylation at Ser152. PMID 35027733
10. [this protein] destabilizes PRPS1 by phosphorylation at Ser285. PMID 34465890
11. [this protein] destabilizes PRPS2 by phosphorylation at Thr285. PMID 34465890
12. [this protein] down-regulates WWTR1 by phosphorylation at Ser89. PMID 21808241, PMID 22658639
13. [this protein] down-regulates YAP1 by phosphorylation at Ser127. PMID 22658639, PMID 22863277
14. [this protein] destabilizes YAP1 by phosphorylation at Ser397. PMID 20048001
15. [this protein] represses the expression of VEPH1 by transcriptional regulation (indirect). PMID 22055343

Regulator: LATS2
Identifier: Q9NRM7
Protein name: Serine/threonine-protein kinase LATS2